Automatic matches of the figure's words to Homo sapiens gene names (unchecked): APC, ATR, ATM

Caption: HDACi and DNMTi target the MM cell. (A) HDACi and DNMTi activate the intrinsic apoptotic pathway by disrupting the balance of anti- and pro-apoptotic molecules concomitant with the release of cytochrome-c and AIF from mitochondria. HDACi also activate the extrinsic pathway by inducing death-receptor expression. In addition, acetylation (green circle) of Ku70 by HDACi results in degradation of FLIP thereby relieving the inhibition of caspase-8 by FLIP. (B) HDAC and DNMTi induce cell cycle arrest by inducing CDK inhibitors and repressing CDK and cyclin proteins. (C) HDACi leads to hyperacetylated alpha-tubulin. Thereby, the formation of aggresomes is inhibited what leads to attenuation of the UPR. HDACi also induce acetylation of HSP90 resulting in IKK degradation and inhibition of NF-κB. DNMTi also inhibit NF-κB activity. Both pathways form the rationale for combination therapy with bortezomib. (D) DNMTi induce the expression of Wnt-antagonist resulting in abrogation of Wnt-mediated proliferation and migration in advanced stages of MM. (E) HDACi and DNMTi can act as DNA damaging agents by activating ATR/ATM and inducing phosphorylation (purple circle) of Ckh-1, -2, p53 and H2AX. This results in cell cycle arrest and apoptosis. In addition, HDACi can inhibit DNA repair mechanisms.
Paper: Epigenetic Modulating Agents as a New Therapeutic Approach in Multiple Myeloma. Ken Maes, et al. Cancers (Basel). 2013 Jun;5(2):430-461. PMC3730337, F1
Pathway figure: HDACi and DNMTi target the MM cell
